MNXR100402: Glycerol-3-phosphate acyltransferase (C16:0)

Reaction: hexadecanoyl-CoA (MNXM1106160) + sn-glycerol 3-phosphate (MNXM66) = Lysophosphatidic acid (homo sapiens, C16:0) (MNXM147139) + CoA (MNXM727276)
Not balanced or not checked.
Compounds:
- hexadecanoyl-CoA (MNXM1106160; chebi:57379), C37H62N7O17P3S, charge -4, SMILES CCCCCCCCCCCCCCCC(=O)SCCNC(=O)CCNC(=O)[C@H](O)C(C)(C)COP(=O)([O-])OP(=O)([O-])OC[C@H]1O[C@@H](N2C=NC3=C2N=CN=C3N)[C@H](O)[C@@H]1OP(=O)([O-])[O-]
- sn-glycerol 3-phosphate (MNXM66; chebi:57597), C3H7O6P, charge -2, SMILES O=P([O-])([O-])OC[C@H](O)CO
- Lysophosphatidic acid (homo sapiens, C16:0) (MNXM147139; biggM:alpa_hs_16_0)
- CoA (MNXM727276; chebi:57287), C21H32N7O16P3S, charge -4, SMILES CC(C)(COP(=O)([O-])OP(=O)([O-])OC[C@H]1O[C@@H](N2C=NC3=C2N=CN=C3N)[C@H](O)[C@@H]1OP(=O)([O-])[O-])[C@@H](O)C(=O)NCCC(=O)NCCS

The same reaction in each source database:
- BiGG GPAM_hs_16_1 (Glycerol-3-phosphate acyltransferase (C16:0)): Coenzyme A + Lysophosphatidic acid (homo sapiens, C16:0) = Glycerol 3-phosphate + Palmitoyl-CoA (n-C16:0CoA)
